BMPR1AP1 (Homo sapiens): relations recorded in Comparative Toxicogenomics Database

BMPR1AP1 is affected by zoledronic acid [PMID 24714768].